PLSCR1: innate immunity interactions
Curated in InnateDB. Organism: Homo sapiens.

- APP interacts with PLSCR1 (physical association). protein array, PMID 21832049
- CPSF6 interacts with PLSCR1 (physical association). pull down, T cell, embryonic kidney cell line, PMID 16189514; affinity chromatography technology, PMID 16189514
- EGR1 interacts with PLSCR1 (physical association; PLSCR1 dna). chromatin immunoprecipitation array, monocyte, peripheral blood, PMID 19374776
- NEU4 interacts with PLSCR1 (physical association). pull down, T cell, embryonic kidney cell line, PMID 16189514; affinity chromatography technology, PMID 16189514
- TFG interacts with PLSCR1 (physical association). pull down, T cell, embryonic kidney cell line, PMID 16189514; affinity chromatography technology, PMID 16189514
- TLR9 interacts with PLSCR1 (physical association). two hybrid, PMID 22453241; anti tag coimmunoprecipitation, epithelial cell, embryonic kidney cell line, PMID 22453241